Ortholog: cytokinin-N-glucosyltransferase
KEGG ortholog K13493
Symbol: UGT76C1_2
EC: 2.4.1.-

[Reactions catalysed]
- Zeatin + UDP-glucose <=> trans-Zeatin-7-beta-D-glucoside + UDP (R08075)

[Pathways]
- Zeatin biosynthesis (map00908)
- Biosynthesis of secondary metabolites (map01110)

[Functional classification]
- KEGG Orthology (KO) > Brite Hierarchies > Protein families: metabolism > Glycosyltransferases
- Glycosyltransferases > Others > Hydrophobic molecule

[Genes in model organisms]
- Arabidopsis thaliana (thale cress): UGT76C2, UGT76C1

[Cross-references]
- CAZy: GT1

[References]
- Hou B et al. N-glucosylation of cytokinins by glycosyltransferases of Arabidopsis thaliana. J Biol Chem 279:47822-32 (2004) doi:10.1074/jbc.M409569200
